Antibiotic biosynthesis in Streptomyces rapamycinicus (strain ATCC 29253 / DSM 41530 / NRRL 5491 / AYB-994) (Streptomyces hygroscopicus (strain ATCC 29253))

Class: Antibiotic biosynthesis

Member: L-lysine cyclodeaminase, gene rapL, UniProt Q54304, EC 4.3.1.28
  L-lysine = L-pipecolate + NH4(+) [RHEA:34303] PMID:16536560
  Cofactors: NAD(+)
  Regulation: Inhibited by nipecotic acid and thiazolidine-2-carboxylic acid.
  Evidence for the pathway: experimental (PMID:16536560)
